MNXR103076: Phosphatidic acid phosphatase (C16:0, C18:1)

Reaction: Diacylglycerol (homo sapiens, C16:0, C18:1) cytosol (MNXM145898) + phosphate (MNXM9) = Phosphatidic acid (homo sapiens, C16:0, C18:1) (MNXM146429) + H2O (WATER)
Not balanced or not checked.
Compounds:
- Diacylglycerol (homo sapiens, C16:0, C18:1) cytosol (MNXM145898; biggM:dag_hs_16_0_18_1)
- phosphate (MNXM9; chebi:43474), HO4P, charge -2, SMILES [H]OP(=O)([O-])[O-]
- Phosphatidic acid (homo sapiens, C16:0, C18:1) (MNXM146429; biggM:pa_hs_16_0_18_1)
- H2O (WATER; mnx:WATER), H2O, charge 0, SMILES [H]O[H]

The same reaction in each source database:
- BiGG PPAP_16_0_18_1 (Phosphatidic acid phosphatase (C16:0, C18:1)): Phosphate + Diacylglycerol (homo sapiens, C16:0, C18:1) cytosol = H2O H2O + Phosphatidic acid (homo sapiens, C16:0, C18:1)
